Possible Homo sapiens genes, matched automatically to the figure's text: WNT5A, WNT8A, WNT7B, FBN1, WNT9B, WNT3A, WNT11, WNT7A, WNT9A, WNT2, WNT8B, WNT6, WNT3, WNT5B, WNT10A, WNT2B, WNT16, WNT10B, WNT4, WNT1

Caption: Universal schematic of Wnt Thermostat. High reading leads to cancer, whereas a low reading leads to heart failure or osteoporosis depending on the cell type.Modulation of the Wnt pathway is not binary; one needs fine-tune the signal to receive the desired outcome.
Paper: Wnt Modulators in the Biotech Pipeline. Jean-Philippe Rey, et al. Dev Dyn. ;239(1):102-114. PMC3111251, Figure 6
Pathway figure: Universal schematic of Wnt Thermostat
